Cebpd: innate immunity interactions
Curated in InnateDB. Organism: Mus musculus.

Adipoq interacts with Cebpd (physical association; Adipoq dna). chromatin immunoprecipitation assay, fibroblast, embryonic fibroblast cell line, PMID 16461934
Arhgap26 interacts with Cebpd (physical association; Arhgap26 dna). chromatin immunoprecipitation array, macrophage, bone marrow, PMID 19270711
Arid5b interacts with Cebpd (physical association; Arid5b dna). chromatin immunoprecipitation array, macrophage, bone marrow, PMID 19270711
Atf3 interacts with Cebpd (physical association). chromatin immunoprecipitation assays, macrophage, bone marrow, PMID 19270711
Batf2 interacts with Cebpd (physical association; Batf2 dna). chromatin immunoprecipitation array, macrophage, bone marrow, PMID 19270711
C3 interacts with Cebpd (physical association; C3 dna). chromatin immunoprecipitation array, macrophage, bone marrow, PMID 19270711
Camp interacts with Cebpd (physical association; Camp dna). chromatin immunoprecipitation array, macrophage, bone marrow, PMID 19270711
Ccdc50 interacts with Cebpd (physical association; Ccdc50 dna). chromatin immunoprecipitation array, macrophage, bone marrow, PMID 19270711
Ccl3 interacts with Cebpd (physical association; Ccl3 dna). chromatin immunoprecipitation array, macrophage, bone marrow, PMID 19270711
Ccrl2 interacts with Cebpd (physical association; Ccrl2 dna). chromatin immunoprecipitation array, macrophage, bone marrow, PMID 19270711
Cebpa interacts with Cebpd (physical association). chromatin immunoprecipitation assay, fibroblast, embryonic fibroblast cell line, PMID 16461934
Cebpd interacts with Bcl2a1b (physical association; Bcl2a1b dna). chromatin immunoprecipitation array, macrophage, bone marrow, PMID 19270711
Cebpd interacts with Slfn1 (physical association; Slfn1 dna). chromatin immunoprecipitation array, macrophage, bone marrow, PMID 19270711
Cebpd physically associates with Cebpd (physical association). chromatin immunoprecipitation assays, macrophage, bone marrow, PMID 19270711
Cited2 interacts with Cebpd (physical association; Cited2 dna). chromatin immunoprecipitation array, macrophage, bone marrow, PMID 19270711
Clec4b1 interacts with Cebpd (physical association; Clec4b1 dna). chromatin immunoprecipitation array, macrophage, bone marrow, PMID 19270711
Clec4e interacts with Cebpd (physical association; Clec4e dna). chromatin immunoprecipitation array, macrophage, bone marrow, PMID 19270711
Clec4n interacts with Cebpd (physical association; Clec4n dna). chromatin immunoprecipitation array, macrophage, bone marrow, PMID 19270711
Cp interacts with Cebpd (physical association; Cp dna). chromatin immunoprecipitation array, macrophage, bone marrow, PMID 19270711
Cxcl2 interacts with Cebpd (physical association; Cxcl2 dna). chromatin immunoprecipitation array, macrophage, bone marrow, PMID 19270711
D16Ertd472e interacts with Cebpd (physical association; D16Ertd472e dna). chromatin immunoprecipitation array, macrophage, bone marrow, PMID 19270711
Dclre1c interacts with Cebpd (physical association; Dclre1c dna). chromatin immunoprecipitation array, macrophage, bone marrow, PMID 19270711
Ebf1 interacts with Cebpd (physical association; Ebf1 dna). chromatin immunoprecipitation assay, fibroblast, embryonic fibroblast cell line, PMID 17060461
Ehd1 interacts with Cebpd (physical association; Ehd1 dna). chromatin immunoprecipitation array, macrophage, bone marrow, PMID 19270711
F10 interacts with Cebpd (physical association; F10 dna). chromatin immunoprecipitation array, macrophage, bone marrow, PMID 19270711
Fcgr4 interacts with Cebpd (physical association; Fcgr4 dna). chromatin immunoprecipitation array, macrophage, bone marrow, PMID 19270711
Fndc3a interacts with Cebpd (physical association; Fndc3a dna). chromatin immunoprecipitation array, macrophage, bone marrow, PMID 19270711
Fpr1 interacts with Cebpd (physical association; Fpr1 dna). chromatin immunoprecipitation array, macrophage, bone marrow, PMID 19270711
Gbp2 interacts with Cebpd (physical association; Gbp2 dna). chromatin immunoprecipitation array, macrophage, bone marrow, PMID 19270711
Gvin1 interacts with Cebpd (physical association; Gvin1 dna). chromatin immunoprecipitation array, macrophage, bone marrow, PMID 19270711
Homer1 interacts with Cebpd (physical association; Homer1 dna). chromatin immunoprecipitation array, macrophage, bone marrow, PMID 19270711
Hp interacts with Cebpd (physical association; Hp dna). chromatin immunoprecipitation array, macrophage, bone marrow, PMID 19270711
Ifi203 interacts with Cebpd (physical association; Ifi203 dna). chromatin immunoprecipitation array, macrophage, bone marrow, PMID 19270711
Ifit2 interacts with Cebpd (physical association; Ifit2 dna). chromatin immunoprecipitation array, macrophage, bone marrow, PMID 19270711
Ifit3 interacts with Cebpd (physical association; Ifit3 dna). chromatin immunoprecipitation array, macrophage, bone marrow, PMID 19270711
Ift57 interacts with Cebpd (physical association; Ift57 dna). chromatin immunoprecipitation array, macrophage, bone marrow, PMID 19270711
Il6 interacts with Cebpd (physical association; Il6 dna). chromatin immunoprecipitation assays, macrophage, bone marrow, PMID 19270711
Il6 interacts with Cebpd (physical association; Il6 dna). electrophoretic mobility supershift assay, B cell, B-lymphoma cell line, PMID 12177065; electrophoretic mobility supershift assay, B cell, B-lymphoma cell line, PMID 19782405
Lcn2 interacts with Cebpd (physical association). electrophoretic mobility supershift assay, stromal cell, bone marrow cell line, PMID 16798734; electrophoretic mobility supershift assay, stromal cell, bone marrow cell line, PMID 19244213
Lcn2 interacts with Cebpd (physical association; Lcn2 dna). electrophoretic mobility supershift assay, stromal cell, bone marrow cell line, PMID 16798734; electrophoretic mobility supershift assay, stromal cell, bone marrow cell line, PMID 19244213
Lep interacts with Cebpd (physical association; Lep dna). chromatin immunoprecipitation assay, fibroblast, embryonic fibroblast cell line, PMID 16461934
Lyrm1 interacts with Cebpd (physical association; Lyrm1 dna). chromatin immunoprecipitation array, macrophage, bone marrow, PMID 19270711
Ms4a6b interacts with Cebpd (physical association; Ms4a6b dna). chromatin immunoprecipitation array, macrophage, bone marrow, PMID 19270711
Nfkbiz interacts with Cebpd (physical association; Nfkbiz dna). chromatin immunoprecipitation array, macrophage, bone marrow, PMID 19270711
Niacr1 interacts with Cebpd (physical association; Niacr1 dna). chromatin immunoprecipitation array, macrophage, bone marrow, PMID 19270711
Pla2g4a interacts with Cebpd (physical association; Pla2g4a dna). chromatin immunoprecipitation array, macrophage, bone marrow, PMID 19270711
Pparg interacts with Cebpd (physical association; Pparg dna). unspecified method, PMID 9367890; chromatin immunoprecipitation assay, fibroblast, embryonic fibroblast cell line, PMID 16461934
Ptpn2 interacts with Cebpd (physical association; Ptpn2 dna). chromatin immunoprecipitation array, macrophage, bone marrow, PMID 19270711
Rel interacts with Cebpd (physical association). chromatin immunoprecipitation assays, macrophage, bone marrow, PMID 19270711; unspecified method, PMID 17965828
Retn interacts with Cebpd (physical association; Retn dna). chromatin immunoprecipitation assay, fibroblast, embryonic fibroblast cell line, PMID 16461934
Rffl interacts with Cebpd (physical association; Rffl dna). chromatin immunoprecipitation array, macrophage, bone marrow, PMID 19270711
Rnf31 interacts with Cebpd (physical association; Rnf31 dna). chromatin immunoprecipitation array, macrophage, bone marrow, PMID 19270711
Saa3 interacts with Cebpd (physical association; Saa3 dna). chromatin immunoprecipitation array, macrophage, bone marrow, PMID 19270711
Serpinb2 interacts with Cebpd (physical association; Serpinb2 dna). chromatin immunoprecipitation array, macrophage, bone marrow, PMID 19270711
Slc7a11 interacts with Cebpd (physical association; Slc7a11 dna). chromatin immunoprecipitation array, macrophage, bone marrow, PMID 19270711
Slfn2 interacts with Cebpd (physical association; Slfn2 dna). chromatin immunoprecipitation array, macrophage, bone marrow, PMID 19270711
Slfn4 interacts with Cebpd (physical association; Slfn4 dna). chromatin immunoprecipitation array, macrophage, bone marrow, PMID 19270711
Srebf1 interacts with Cebpd (physical association; Srebf1 dna). chromatin immunoprecipitation assay, fibroblast, embryonic fibroblast cell line, PMID 19811452
Tfec interacts with Cebpd (physical association; Tfec dna). chromatin immunoprecipitation array, macrophage, bone marrow, PMID 19270711
Tlr6 interacts with Cebpd (physical association; Tlr6 dna). chromatin immunoprecipitation array, macrophage, bone marrow, PMID 19270711
Tnfaip6 interacts with Cebpd (physical association; Tnfaip6 dna). chromatin immunoprecipitation array, macrophage, bone marrow, PMID 19270711
Trim12a interacts with Cebpd (physical association; Trim12a dna). chromatin immunoprecipitation array, macrophage, bone marrow, PMID 19270711
Trim13 interacts with Cebpd (physical association; Trim13 dna). chromatin immunoprecipitation array, macrophage, bone marrow, PMID 19270711
Trim30a interacts with Cebpd (physical association; Trim30a dna). chromatin immunoprecipitation array, macrophage, bone marrow, PMID 19270711